MIBiG BGC0003366: Turnagainolide A, Turnagainolide B, Turnagainolide D, Turnagainolide E and 2 more

Organism: Bacillus subtilis (NCBI taxon 1423)
Biosynthetic class: NRPS, Type I (release by macrolactonization)
Locus: CP152362.1, positions 2364901-2413080. Evidence linking the locus to the compound: Knock-out studies [doi:10.1128/aem.02574-24]; Gene expression correlated with compound production [doi:10.1128/aem.02574-24]; Homology-based prediction [doi:10.1128/aem.02574-24]
Annotation: completeness unknown, quality questionable.

Compounds
- Turnagainolide A: C30H44N4O6, 56.3261 Da; SMILES CC([C@H](N1)C(O[C@H](CC(N[C@H](C(N[C@@H](C(N[C@@H]([C@H](CC)C)C1=O)=O)C)=O)C(C)C)=O)/C=C/C2=CC=CC=C2)=O)C; structure evidence: NMR [doi:10.1021/np200033y]; Mass spectrometry [doi:10.1021/np200033y]; Other (Acid hydrolysis and Marfeys) [doi:10.1021/np200033y]; Other (Mosher ester formation) [doi:10.1021/np200033y]; Total synthesis [doi:10.1021/np200033y]
- Turnagainolide B: C30H44N4O6, 557.3261 Da; SMILES CC([C@H](N1)C(O[C@@H](CC(N[C@H](C(N[C@@H](C(N[C@@H]([C@H](CC)C)C1=O)=O)C)=O)C(C)C)=O)/C=C/C2=CC=CC=C2)=O)C; structure evidence: NMR [doi:10.1021/np200033y]; Mass spectrometry [doi:10.1021/np200033y]; Other (Acid hydrolysis and Marfeys) [doi:10.1021/np200033y]; Other (Mosher ester formation) [doi:10.1021/np200033y]; Total synthesis [doi:10.1021/np200033y]
- Turnagainolide D: C29H42N4O6, 544.3104 Da; SMILES CC([C@H](N1)C(O[C@@H](CC(N[C@H](C(N[C@@H](C(N[C@@H](C(C)C)C1=O)=O)C)=O)C(C)C)=O)/C=C/C2=CC=CC=C2)=O)C; structure evidence: NMR [doi:10.1128/aem.02574-24]; Mass spectrometry [doi:10.1128/aem.02574-24]; Other (Acid hydrolysis and Marfeys) [doi:10.1128/aem.02574-24]; Other (Mosher ester formation) [doi:10.1128/aem.02574-24]
- Turnagainolide E: C28H40N4O6, 528.2948 Da; SMILES CC([C@H](N1)C(O[C@@H](CC(N[C@H](C(NCC(N[C@@H](C(C)C)C1=O)=O)=O)C(C)C)=O)/C=C/C2=CC=CC=C2)=O)C; structure evidence: NMR [doi:10.1128/aem.02574-24]; Mass spectrometry [doi:10.1128/aem.02574-24]; Other (Acid hydrolysis and Marfeys) [doi:10.1128/aem.02574-24]; Other (Mosher ester formation) [doi:10.1128/aem.02574-24]
- Turnagainolide F: C29H42N4O6, 544.3104 Da; SMILES CC([C@H](N1)C(OC(CC(N[C@H](C(NCC(N[C@@H]([C@H](CC)C)C1=O)=O)=O)C(C)C)=O)/C=C/C2=CC=CC=C2)=O)C; structure evidence: NMR [doi:10.1128/aem.02574-24]; Mass spectrometry [doi:10.1128/aem.02574-24]; Other (Acid hydrolysis and Marfeys) [doi:10.1128/aem.02574-24]
- Turnagainolide G: C30H44N4O6, 556.3261 Da; SMILES CC([C@H](N1)C(OC(CC(N[C@H](C(N[C@@H](C)C(N[C@@H]([C@H](CC)C)C1=O)=O)=O)C(C)C)=O)/C=C/C2=CC=CC=C2)=O)C; structure evidence: NMR [doi:10.1128/aem.02574-24]; Mass spectrometry [doi:10.1128/aem.02574-24]; Other (Acid hydrolysis and Marfeys) [doi:10.1128/aem.02574-24]

References: doi:10.1128/aem.02574-24, doi:10.1021/np200033y